Folate metabolism in Homo sapiens
Subsystem of Human-GEM, a genome-scale metabolic model of Homo sapiens. It holds 64 reactions and 18 genes.

reaction | equation | compartment | EC | gene rule | PMID
MAR03925: 5,6,7,8-tetrahydrobiopterin:NAD+ oxidoreductase | dihydrobiopterin + H+ + NADH ⇌ NAD+ + tetrahydrobiopterin | cytosol | 1.5.1.34 | QDPR | 7317032
MAR04654: dihydrofolate:NAD+ oxidoreductase | folate + H+ + NADH ⇌ dihydrofolate + NAD+ | cytosol | 1.5.1.3 | DHFR2 or DHFR | 15153070, 1631094, 6882460
MAR04332: 5,6,7,8-tetrahydrofolate:NAD+ oxidoreductase | dihydrofolate + H+ + NADH ⇌ NAD+ + THF | cytosol | 1.5.1.3 | DHFR2 or DHFR | 15153070, 1631094, 6882460
MAR03972: formaldehyde to 5,10-methylene-THF conversion | formaldehyde + THF → 5,10-methylene-THF + H2O | cytosol | - | - | -
MAR04442: 5,10-methylenetetrahydrofolate:NADP+ oxidoreductase | 5,10-methenyl-THF + NADPH ⇌ 5,10-methylene-THF + NADP+ | cytosol | 1.5.1.5 | MTHFD1 | 12937168, 14597174, 15033905, 16171773, 23838, 3053686, 8218174
MAR04446: 5-methyltetrahydrofolate:NADP+ oxidoreductase | 5,10-methylene-THF + H+ + NADPH → 5-methyl-THF + NADP+ | cytosol | 1.5.1.20 | MTHFR | 7920641
MAR04448: 5-methyltetrahydrofolate:NAD+ oxidoreductase | 5,10-methylene-THF + H+ + NADH → 5-methyl-THF + NAD+ | cytosol | 1.5.1.20 | MTHFR | 1119805, 2383427
MAR08144: 5,10-methylenetetrahydrofolate:NAD+ oxidoreductase | 5,10-methenyl-THF + NADH ⇌ 5,10-methylene-THF + NAD+ | cytosol | 1.5.1.5 | MTHFD1 | -
MAR04333: 5,6,7,8-tetrahydrofolate:NADP+ oxidoreductase | dihydrofolate + H+ + NADPH ⇌ NADP+ + THF | cytosol | 1.5.1.3 | DHFR2 or DHFR | 15153070, 16171773, 1631094, 6882460, 962851
MAR04338: Formate:tetrahydrofolate ligase (ADP-forming) | ATP + formate + THF → 10-formyl-THF + ADP + Pi | cytosol | 3.5.4.9, 6.3.4.3 | MTHFD1 | 12024029, 16171773, 3053686
MAR04336: 10-formyltetrahydrofolate:NADP+ oxidoreductase | 10-formyl-THF + H2O + NADP+ → CO2 + H+ + NADPH + THF | cytosol | 1.5.1.6 | ALDH1L2 or ALDH1L1 | 10204077, 12065246, 2733692, 3196754
MAR08108: folylpolyglutamate synthase (THF) | 4 ATP + 4 glutamate + THF → 4 ADP + 4 H+ + pentaglutamyl-folate(THF) + 4 Pi | cytosol | 6.3.2.17 | FPGS | -
MAR08109: folylpolyglutamate synthase (pentaglutamyl-folate(THF)) | ATP + glutamate + pentaglutamyl-folate(THF) → ADP + H+ + hexaglutamyl-folate(THF) + Pi | cytosol | 6.3.2.17 | FPGS | -
MAR08110: folylpolyglutamate synthase (hexaglutamyl-folate(THF)) | ATP + glutamate + hexaglutamyl-folate(THF) → ADP + H+ + heptaglutamyl-folate(THF) + Pi | cytosol | 6.3.2.17 | FPGS | -
MAR04503: 5,10-Methenyltetrahydrofolate 5-hydrolase (decyclizing) | 10-formyl-THF + H+ ⇌ 5,10-methenyl-THF + H2O | cytosol | 3.5.4.9 | MTHFD1 | 12937168, 16171773, 3053686
MAR03929: 5-Formiminotetrahydrofolate ammonia-lyase (cyclizing) | 5,10-methenyl-THF + NH3 ⇌ 5-formiminotetrahydrofolate + H+ | cytosol | 4.3.1.4 | FTCD | 10673422, 10773664, 14697341, 15272307, 7050870
MAR07908: 10-Formyltetrahydrofolate:L-glutamate ligase (ADP-forming) | 10-formyl-THF + 4 ATP + 4 glutamate → 10-formyl-THF-glu(5) + 4 ADP + 4 H+ + 4 Pi | cytosol | 6.3.2.17 | FPGS | -
MAR07910: folylpolyglutamate synthase (10-formyl-THF-glu(5)) | 10-formyl-THF-glu(5) + ATP + glutamate → 10-formyl-THF-glu(6) + ADP + H+ + Pi | cytosol | 6.3.2.17 | FPGS | -
MAR07912: folylpolyglutamate synthase (10-formyl-THF-glu(6)) | 10-formyl-THF-glu(6) + ATP + glutamate → 10-formyl-THF-glu(7) + ADP + H+ + Pi | cytosol | 6.3.2.17 | FPGS | -
MAR04655: dihydrofolate:NADP+ oxidoreductase | folate + H+ + NADPH ⇌ dihydrofolate + NADP+ | cytosol | 1.5.1.3 | DHFR2 or DHFR | 15153070, 16171773, 1631094, 4396284, 6882460, 962851
MAR08105: folylpolyglutamate synthase (dihydrofolate) | 4 ATP + dihydrofolate + 4 glutamate → 4 ADP + 4 H+ + pentaglutamyl-folate(DHF) + 4 Pi | cytosol | 6.3.2.17 | FPGS | -
MAR08106: folylpolyglutamate synthase (pentaglutamyl-folate(DHF)) | ATP + glutamate + pentaglutamyl-folate(DHF) → ADP + H+ + hexaglutamyl-folate(DHF) + Pi | cytosol | 6.3.2.17 | FPGS | -
MAR08107: folylpolyglutamate synthase (hexaglutamyl-folate(DHF)) | ATP + glutamate + hexaglutamyl-folate(DHF) → ADP + H+ + heptaglutamyl-folate(DHF) + Pi | cytosol | 6.3.2.17 | FPGS | -
MAR04656: dihydrofolate:NADP+ oxidoreductase | folate + H+ + NADPH → dihydrofolate + NADP+ | mitochondria | 1.5.1.3 | DHFR2 or DHFR | 15153070, 16171773, 1631094, 4396284, 6882460, 962851
MAR04335: 5,6,7,8-tetrahydrofolate:NADP+ oxidoreductase | dihydrofolate + H+ + NADPH ⇌ NADP+ + THF | mitochondria | 1.5.1.3 | DHFR2 or DHFR | 15153070, 16171773, 1631094, 6882460, 962851
MAR04340: Formate:tetrahydrofolate ligase (ADP-forming) | ATP + formate + THF → 10-formyl-THF + ADP + Pi | mitochondria | 3.5.4.9, 6.3.4.3 | MTHFD2 or MTHFD1L or MTHFD2L | 12024029, 16171773, 3053686
MAR04505: 5,10-Methenyltetrahydrofolate 5-hydrolase (decyclizing) | 10-formyl-THF + H+ ⇌ 5,10-methenyl-THF + H2O | mitochondria | 3.5.4.9 | MTHFD2 or MTHFD1L or MTHFD2L | 12937168, 16171773, 3053686
MAR04440: 5,10-methylenetetrahydrofolate:NAD+ oxidoreductase | 5,10-methenyl-THF + NADH ⇌ 5,10-methylene-THF + NAD+ | mitochondria | 1.5.1.15 | MTHFD2 or MTHFD2L | 12024029, 1392622, 16171773, 3258307, 8218174
MAR04444: 5,10-methylenetetrahydrofolate:NADP+ oxidoreductase | 5,10-methenyl-THF + NADPH ⇌ 5,10-methylene-THF + NADP+ | mitochondria | 1.5.1.5 | MTHFD2 or MTHFD1 or MTHFD1L | 12937168, 14597174, 15033905, 16171773, 23838, 3053686, 8218174
MAR04665: serine hydroxymethyltransferase (5,10-methenyl-THF) | 5,10-methenyl-THF + H2O → 5-formyl-THF + H+ | mitochondria | 2.1.2.10 | SHMT2 | 11087421
MAR04666: 5-Formyltetrahydrofolate cyclo-ligase (ADP-forming) | 5-formyl-THF + ATP → 5,10-methenyl-THF + ADP + Pi | mitochondria | 6.3.3.2 | MTHFS | 12207015, 12764149, 8522195
MAR07909: 10-Formyltetrahydrofolate:L-glutamate ligase (ADP-forming) | 10-formyl-THF + 4 ATP + 4 glutamate → 10-formyl-THF-glu(5) + 4 ADP + 4 H+ + 4 Pi | mitochondria | 6.3.2.17 | FPGS | -
MAR07911: folylpolyglutamate synthase (10-formyl-THF-glu(5)) | 10-formyl-THF-glu(5) + ATP + glutamate → 10-formyl-THF-glu(6) + ADP + H+ + Pi | mitochondria | 6.3.2.17 | FPGS | -
MAR07913: folylpolyglutamate synthase (10-formyl-THF-glu(6)) | 10-formyl-THF-glu(6) + ATP + glutamate → 10-formyl-THF-glu(7) + ADP + H+ + Pi | mitochondria | 6.3.2.17 | FPGS | -
MAR08115: folylpolyglutamate synthase (THF) | 4 ATP + 4 glutamate + THF → 4 ADP + 4 H+ + pentaglutamyl-folate(THF) + 4 Pi | mitochondria | 6.3.2.17 | FPGS | -
MAR08116: folylpolyglutamate synthase (pentaglutamyl-folate(THF)) | ATP + glutamate + pentaglutamyl-folate(THF) → ADP + H+ + hexaglutamyl-folate(THF) + Pi | mitochondria | 6.3.2.17 | FPGS | -
MAR08117: folylpolyglutamate synthase (hexaglutamyl-folate(THF)) | ATP + glutamate + hexaglutamyl-folate(THF) → ADP + H+ + heptaglutamyl-folate(THF) + Pi | mitochondria | 6.3.2.17 | FPGS | -
MAR08112: folylpolyglutamate synthase (dihydrofolate) | 4 ATP + dihydrofolate + 4 glutamate → 4 ADP + 4 H+ + pentaglutamyl-folate(DHF) + 4 Pi | mitochondria | 6.3.2.17 | FPGS | -
MAR08113: folylpolyglutamate synthase (pentaglutamyl-folate(DHF)) | ATP + glutamate + pentaglutamyl-folate(DHF) → ADP + H+ + hexaglutamyl-folate(DHF) + Pi | mitochondria | 6.3.2.17 | FPGS | -
MAR08114: folylpolyglutamate synthase (hexaglutamyl-folate(DHF)) | ATP + glutamate + hexaglutamyl-folate(DHF) → ADP + H+ + heptaglutamyl-folate(DHF) + Pi | mitochondria | 6.3.2.17 | FPGS | -
MAR09726: 5-Formyltetrahydrofolate:L-glutamate N-formiminotransferase | 5-formyl-THF + glutamate → H+ + THF + N-formyl-L-glutamate | cytosol | 2.1.2.5 | FTCD | -
MAR07145: GTP 3',8-cyclase [(8S)-3',8-cyclo-7,8-dihydroguanosine 5'-triphosphate-forming] | GTP + H2O → cPMP + PPi | cytosol | 4.1.99.22, 4.6.1.17 | MOCS1 | -
MAR07146: molybdenum cofactor synthesis (cPMP) | cPMP + 7 H+ + 8 NADPH + 2 PAPS → 8 H2O + molybdopterin + 8 NADP+ + 2 PAP | cytosol | 2.8.1.12 | MOCS2 | -
MAR07147: ATP:molybdopterin adenylyltransferase | ATP + H+ + molybdopterin → adenylated molybdopterin + PPi | cytosol | 2.7.7.75 | GPHN | -
MAR07922: gamma-glutamyl hydrolase (10-formyl-THF-glu(7)) | 10-formyl-THF-glu(7) + H2O → 10-formyl-THF-glu(6) + glutamate | extracellular | 3.4.19.9 | GGH | -
MAR07921: gamma-glutamyl hydrolase (10-formyl-THF-glu(6)) | 10-formyl-THF-glu(6) + H2O → 10-formyl-THF-glu(5) + glutamate | extracellular | 3.4.19.9 | GGH | -
MAR07920: gamma-glutamyl hydrolase (10-formyl-THF-glu(5)) | 10-formyl-THF-glu(5) + 4 H2O → 10-formyl-THF + 4 glutamate | extracellular | 3.4.19.9 | GGH | -
MAR07925: gamma-glutamyl hydrolase (10-formyl-THF-glu(7)) | 10-formyl-THF-glu(7) + H2O → 10-formyl-THF-glu(6) + glutamate | lysosome | 3.4.19.9 | GGH | -
MAR07919: gamma-glutamyl hydrolase (10-formyl-THF-glu(6)) | 10-formyl-THF-glu(6) + H2O → 10-formyl-THF-glu(5) + glutamate | lysosome | 3.4.19.9 | GGH | -
MAR07916: gamma-glutamyl hydrolase (10-formyl-THF-glu(5)) | 10-formyl-THF-glu(5) + 4 H2O → 10-formyl-THF + 4 glutamate | lysosome | 3.4.19.9 | GGH | -
MAR08139: gamma-glutamyl hydrolase (heptaglutamyl-folate(DHF)) | H2O + heptaglutamyl-folate(DHF) → glutamate + hexaglutamyl-folate(DHF) | extracellular | 3.4.19.9 | GGH | -
MAR08135: gamma-glutamyl hydrolase (hexaglutamyl-folate(DHF)) | H2O + hexaglutamyl-folate(DHF) → glutamate + pentaglutamyl-folate(DHF) | extracellular | 3.4.19.9 | GGH | -
MAR08129: gamma-glutamyl hydrolase (pentaglutamyl-folate(DHF)) | 4 H2O + pentaglutamyl-folate(DHF) → dihydrofolate + 4 glutamate | extracellular | 3.4.19.9 | GGH | -
MAR08140: gamma-glutamyl hydrolase (heptaglutamyl-folate(DHF)) | H2O + heptaglutamyl-folate(DHF) → glutamate + hexaglutamyl-folate(DHF) | lysosome | 3.4.19.9 | GGH | -
MAR08136: gamma-glutamyl hydrolase (hexaglutamyl-folate(DHF)) | H2O + hexaglutamyl-folate(DHF) → glutamate + pentaglutamyl-folate(DHF) | lysosome | 3.4.19.9 | GGH | -
MAR08130: gamma-glutamyl hydrolase (pentaglutamyl-folate(DHF)) | 4 H2O + pentaglutamyl-folate(DHF) → dihydrofolate + 4 glutamate | lysosome | 3.4.19.9 | GGH | -
MAR08141: gamma-glutamyl hydrolase (heptaglutamyl-folate(THF)) | H2O + heptaglutamyl-folate(THF) → glutamate + hexaglutamyl-folate(THF) | extracellular | 3.4.19.9 | GGH | -
MAR08137: gamma-glutamyl hydrolase (hexaglutamyl-folate(THF)) | H2O + hexaglutamyl-folate(THF) → glutamate + pentaglutamyl-folate(THF) | extracellular | 3.4.19.9 | GGH | -
MAR08132: tetrahydropteroyl-poly-gamma-glutamate gamma-glutamylhydrolase | 4 H2O + pentaglutamyl-folate(THF) → 4 glutamate + THF | extracellular | 3.4.19.9 | GGH | -
MAR08142: gamma-glutamyl hydrolase (heptaglutamyl-folate(THF)) | H2O + heptaglutamyl-folate(THF) → glutamate + hexaglutamyl-folate(THF) | lysosome | 3.4.19.9 | GGH | -
MAR08138: gamma-glutamyl hydrolase (hexaglutamyl-folate(THF)) | H2O + hexaglutamyl-folate(THF) → glutamate + pentaglutamyl-folate(THF) | lysosome | 3.4.19.9 | GGH | -
MAR08133: tetrahydropteroyl-poly-gamma-glutamate gamma-glutamylhydrolase | 4 H2O + pentaglutamyl-folate(THF) → 4 glutamate + THF | lysosome | 3.4.19.9 | GGH | -
MAR08143: 5-Formyltetrahydrofolate cyclo-ligase (ADP-forming) | 5-formyl-THF + ATP → 5,10-methenyl-THF + ADP + Pi | cytosol | 6.3.3.2 | MTHFS | -
MAR08758: formate:NAD+ oxidoreductase | formate + NAD+ → CO2 + NADH | cytosol | 1.5.1.6 | ALDH1L2 or ALDH1L1 | -

Genes: QDPR, FTCD, DHFR2, DHFR, ALDH1L2, ALDH1L1, MTHFD1, MTHFD2, MTHFD1L, MTHFD2L, MTHFR, SHMT2, MTHFS, MOCS1, MOCS2, GPHN, FPGS, GGH